malonyl-CoA:flavonol-3-O-beta-D-glucoside 6''-O-malonyltransferase
KEGG reaction R06797

Equation
Isoquercitrin + Malonyl-CoA <=> Quercetin 3-O-(6-O-malonyl-beta-D-glucoside) + CoA

Compounds
CoA (C00010, C21H36N7O16P3S)
Malonyl-CoA (C00083, C24H38N7O19P3S)
Isoquercitrin (C05623, C21H20O12)
Quercetin 3-O-(6-O-malonyl-beta-D-glucoside) (C12638, C24H22O15)

Substrate-product pairs
CoA / Malonyl-CoA (RC00004)
Isoquercitrin / Quercetin 3-O-(6-O-malonyl-beta-D-glucoside) (RC00041)

Pathways
Flavone and flavonol biosynthesis (map00944)

Enzymes
flavonol-3-O-beta-glucoside O-malonyltransferase (EC 2.3.1.116)

Comment
flavonol-3-O-beta-glucoside O-malonyltransferase
